MNXR159269: 2-lysophosphatidylcholine O-acyl transferase (16:1(9Z)/16:0)

Reaction: 1-16:1(9Z)-2-lysophosphatidylcholine (MNXM1091650) + hexadecanoyl-CoA (MNXM1106160) = Phosphatidylcholine(16:1(9Z)/16:0) (MNXM1093734) + CoA (MNXM727276)
Not balanced or not checked.
Compounds:
- 1-16:1(9Z)-2-lysophosphatidylcholine (MNXM1091650; biggM:1agpc161)
- hexadecanoyl-CoA (MNXM1106160; chebi:57379), C37H62N7O17P3S, charge -4, SMILES CCCCCCCCCCCCCCCC(=O)SCCNC(=O)CCNC(=O)[C@H](O)C(C)(C)COP(=O)([O-])OP(=O)([O-])OC[C@H]1O[C@@H](N2C=NC3=C2N=CN=C3N)[C@H](O)[C@@H]1OP(=O)([O-])[O-]
- Phosphatidylcholine(16:1(9Z)/16:0) (MNXM1093734; biggM:pc1619Z160)
- CoA (MNXM727276; chebi:57287), C21H32N7O16P3S, charge -4, SMILES CC(C)(COP(=O)([O-])OP(=O)([O-])OC[C@H]1O[C@@H](N2C=NC3=C2N=CN=C3N)[C@H](O)[C@@H]1OP(=O)([O-])[O-])[C@@H](O)C(=O)NCCC(=O)NCCS

The same reaction in each source database:
- BiGG LPCAT_HDE_PALM_sn2_c (2-lysophosphatidylcholine O-acyl transferase (16:1(9Z)/16:0)): Coenzyme A + Phosphatidylcholine(16:1(9Z)/16:0) = Palmitoyl-CoA (n-C16:0CoA) + 1-16:1(9Z)-2-lysophosphatidylcholine
